Regulator: CSNK1A1
Type: protein
Organism: Homo sapiens
Identifier: P48729
Protein name: Casein kinase I isoform alpha

Targets:
1. CSNK1A1 up-regulates the activity of GSK3B by binding; target in GSK3B/Axin/APC. PMID 19293931, PMID 22083140
2. CSNK1A1 up-regulates the activity of GSK3B/Axin/APC (complex) by binding. PMID 22083140, PMID 19293931
3. CSNK1A1 up-regulates the activity of AXIN1 by phosphorylation at Ser75, Ser469, Ser77. PMID 17318175
4. CSNK1A1 up-regulates the activity of BID by phosphorylation at Ser64, Thr59. PMID 11583622
5. CSNK1A1 up-regulates the activity of CDK5 by phosphorylation at Ser159. PMID 10500146
6. CSNK1A1 up-regulates CREB1 by phosphorylation at Ser94, Ser100. PMID 9931297
7. CSNK1A1 up-regulates the activity of CREB1 by phosphorylation at Ser97. PMID 9931297
8. CSNK1A1 up-regulates the activity of CTNND1 by phosphorylation at Ser269. PMID 24412065
9. CSNK1A1 up-regulates FOXG1 by phosphorylation at Ser19. PMID 17435750
10. CSNK1A1 up-regulates LGALS3 by phosphorylation at Ser6. PMID 15121858
11. CSNK1A1 up-regulates LRP6 by phosphorylation at Thr1493. PMID 16341017
12. CSNK1A1 up-regulates MDM4 by phosphorylation at Ser289. PMID 23028042
13. CSNK1A1 up-regulates the activity of OSBP2 by phosphorylation. PMID 30925160
14. CSNK1A1 up-regulates the activity of PRMT1 by phosphorylation. PMID 28943242
15. CSNK1A1 up-regulates the activity of RELA by phosphorylation at Ser316. PMID 26082493
16. CSNK1A1 up-regulates SMO by phosphorylation. PMID 21695114
17. CSNK1A1 up-regulates SNCA by phosphorylation at Ser87. PMID 10617630
18. CSNK1A1 up-regulates the activity of SQSTM1 by phosphorylation at Ser349. PMID 37723657
19. CSNK1A1 up-regulates the activity of SRPK2 by phosphorylation at Ser497. PMID 29153836
20. CSNK1A1 up-regulates the activity of TUT1 by phosphorylation at Ser6. PMID 26138484
21. CSNK1A1 up-regulates the activity of ZRANB1 by phosphorylation at Ser209, Thr35. PMID 30686098
22. CSNK1A1 down-regulates the activity of AGO2 by phosphorylation at Thr830, Ser824, Ser828, Ser831, Ser834. PMID 28114302
23. CSNK1A1 destabilizes ATM by phosphorylation at Ser1270. PMID 37075701
24. CSNK1A1 destabilizes BHLHE40 by phosphorylation at Ser243. PMID 25202122
25. CSNK1A1 destabilizes CBX4 by phosphorylation at Thr437. PMID 32111827
26. CSNK1A1 down-regulates CDC25A by phosphorylation at Ser79, Ser82. PMID 20348946
27. CSNK1A1 down-regulates the activity of CDH1 by phosphorylation at Ser844. PMID 17353278
28. CSNK1A1 down-regulates CTNNB1 by phosphorylation at Ser45. PMID 20419129
29. CSNK1A1 down-regulates CTPS2 by phosphorylation at Ser568. PMID 20739275
30. CSNK1A1 down-regulates DEPTOR by phosphorylation at Ser286, Ser291, Ser287. PMID 22017877
31. CSNK1A1 destabilizes ERG by phosphorylation at Ser39, Ser38. PMID 26344095
32. CSNK1A1 down-regulates the activity of FADD by phosphorylation at Ser194. PMID 16061179
33. CSNK1A1 down-regulates FOXO (protein family) by phosphorylation at Ser318, Ser321. PMID 19188143, PMID 20110348
34. CSNK1A1 down-regulates FOXO1 by phosphorylation. PMID 19188143
35. CSNK1A1 down-regulates FOXO3 by phosphorylation at Ser321, Ser318. PMID 20110348, PMID 19188143
36. CSNK1A1 down-regulates FOXO4 by phosphorylation. PMID 19188143
37. CSNK1A1 destabilizes FOXO4 by phosphorylation at Ser268, Ser265. PMID 28945225
38. CSNK1A1 down-regulates FOXO6 by phosphorylation. PMID 19188143
39. CSNK1A1 down-regulates GLI2 by phosphorylation. PMID 17419683, PMID 16611981
40. CSNK1A1 down-regulates GLI3 by phosphorylation. PMID 11955435
41. CSNK1A1 down-regulates the activity of HNRNPC by phosphorylation at Ser299, Ser260. PMID 15687492
42. CSNK1A1 down-regulates HNRNPC by phosphorylation at Ser253. PMID 15687492
43. CSNK1A1 down-regulates the activity of JADE1 by phosphorylation at Ser20, Ser18. PMID 25100726
44. CSNK1A1 destabilizes MYC by phosphorylation at Ser267. PMID 22025562
45. CSNK1A1 down-regulates the activity of NFATC3 by phosphorylation at Ser215, Ser207, Thr204, Thr210, Ser211. PMID 9630228
46. CSNK1A1 destabilizes PER1 by phosphorylation. PMID 21179498
47. CSNK1A1 destabilizes PHLPP1 by phosphorylation at Thr1363, Ser1359. PMID 19797085
48. CSNK1A1 destabilizes RAPGEF2 by phosphorylation at Ser1248, Ser1244. PMID 24290981
49. CSNK1A1 down-regulates RHOB by phosphorylation at Ser185. PMID 18590726
50. CSNK1A1 down-regulates the activity of SNCA by phosphorylation at Ser129. PMID 10617630
51. CSNK1A1 destabilizes TIAM1 by phosphorylation at Ser329. PMID 25124033
52. CSNK1A1 down-regulates the activity of YWHAQ by phosphorylation at Ser232. PMID 9360956
53. CSNK1A1 down-regulates the activity of YWHAZ by phosphorylation at Thr232. PMID 9360956
54. CSNK1A1 acts, with unknown effect, on AHCYL1 by phosphorylation at Ser77. PMID 17635105
55. CSNK1A1 acts, with unknown effect, on EIF2B5 by phosphorylation at Ser469, Ser466. PMID 11500362
56. CSNK1A1 acts, with unknown effect, on LGALS3 by phosphorylation at Ser12. PMID 8253806
57. CSNK1A1 acts, with unknown effect, on PSEN2 by phosphorylation at Ser19, Ser9, Ser7. PMID 8972483
58. CSNK1A1 acts, with unknown effect, on SLC18A2 by phosphorylation at Ser513, Ser511. PMID 9045708
59. CSNK1A1 acts, with unknown effect, on TP53 by phosphorylation at Ser20. PMID 20041275